MNXR117643: adenosinee 5'-phosphoramidase

Reaction: adenosine 5'-phosphoramidate + H2O = AMP + NH4(+)
Mass and charge balanced.
Compounds:
- adenosine 5'-phosphoramidate (MNXM3529; chebi:57890), C10H14N6O6P, charge -1, SMILES NC1=NC=NC2=C1N=CN2[C@@H]1O[C@H](COP(N)(=O)[O-])[C@@H](O)[C@H]1O
- H2O (WATER; mnx:WATER), H2O, charge 0, SMILES [H]O[H]
- AMP (MNXM728294; chebi:456215), C10H12N5O7P, charge -2, SMILES NC1=NC=NC2=C1N=CN2[C@@H]1O[C@H](COP(=O)([O-])[O-])[C@@H](O)[C@H]1O
- NH4(+) (MNXM729302; chebi:28938), H4N, charge 1, SMILES [H][N+]([H])([H])[H]
EC numbers: 3; 3.9.1; 3.9.1.-

The same reaction in each source database:
- MetaCyc RXN-12584 (adenosinee 5'-phosphoramidase): adenosine 5'-phosphoramidate + H2O = AMP + ammonium
- Rhea 67916: adenosine 5'-phosphoramidate + H2O = NH4(+) + AMP
- SABIO-RK 12832: H2O + Adenosine 5'-phosphoramidate = NH3 + AMP
- ModelSEED rxn23019 (adenosinee 5'-phosphoramidase; RXN-12584.c): H2O + Adenosine 5'-phosphoramidate = NH3 + AMP
